Threonine and Lysine Metabolism in Escherichia coli IHE3034
Subsystem of iECOK1_1307, a genome-scale metabolic model of Escherichia coli IHE3034. It holds 19 reactions and 19 genes.

1. Aspartate kinase (ASPK), EC 2.7.2.4
   L-Aspartate + ATP ⇌ 4-Phospho-L-aspartate + ADP  (cytosol)
   Genes: thrA [ECOK1_0002] or metL [ECOK1_4408] or lysC [ECOK1_4509]

2. Aspartate-semialdehyde dehydrogenase (ASAD), EC 1.2.1.11
   L-Aspartate 4-semialdehyde + NADP+ + Phosphate ⇌ 4-Phospho-L-aspartate + H+ + NADPH  (cytosol)
   Genes: asd [ECOK1_3858]

3. L-allo-threonine dehydrogenase (ATHRDHr), EC 1.1.1.381
   L-Allo-threonine + NADP+ ⇌ L-2-Amino-3-oxobutanoate + H+ + NADPH  (cytosol)
   Genes: ECOK1_1692

4. L-2-amino-3-oxobutanoate decarboxylation (spontaneous) (AOBUTDs), EC 1.1.1.381
   L-2-Amino-3-oxobutanoate + H+ → Aminoacetone + CO2  (cytosol)
   Genes: none (spontaneous)

5. Aminopropanol dehydrogenase reversible (APPLDHr), EC 2.3.1.37, 1.1.1.75
   Aminoacetone + H+ + NADH ⇌ 1-Aminopropan-2-ol + NAD+  (cytosol)
   Genes: gldA [ECOK1_4418]

6. Homoserine dehydrogenase (NADPH) (HSDy), EC 1.1.1.3
   L-Homoserine + NADP+ ⇌ L-Aspartate 4-semialdehyde + H+ + NADPH  (cytosol)
   Genes: metL [ECOK1_4408] or thrA [ECOK1_0002]

7. Dihydrodipicolinate synthase (DHDPS)
   L-Aspartate 4-semialdehyde + Pyruvate → 2,3-Dihydrodipicolinate + 2 H2O + H+  (cytosol)
   Genes: dapA [ECOK1_2786]

8. Dihydrodipicolinate reductase (NADPH) (DHDPRy), EC 1.3.1.26
   2,3-Dihydrodipicolinate + H+ + NADPH → NADP+ + 2,3,4,5-Tetrahydrodipicolinate  (cytosol)
   Genes: dapB [ECOK1_0028]

9. Tetrahydrodipicolinate succinylase (THDPS), EC 2.3.1.117
   H2O + Succinyl-CoA + 2,3,4,5-Tetrahydrodipicolinate → CoA + N-Succinyl-2-L-amino-6-oxoheptanedioate  (cytosol)
   Genes: dapD [ECOK1_0167]

10. Succinyldiaminopimelate transaminase (SDPTA), EC 2.6.1.17
   2-Oxoglutarate + N-Succinyl-LL-2,6-diaminoheptanedioate ⇌ L-Glutamate + N-Succinyl-2-L-amino-6-oxoheptanedioate  (cytosol)
   Genes: argD [ECOK1_3779]

11. Homoserine kinase (HSK), EC 2.7.1.39
   ATP + L-Homoserine → ADP + H+ + O-Phospho-L-homoserine  (cytosol)
   Genes: thrB [ECOK1_0003]

12. Threonine synthase (THRS), EC 4.2.3.1
   H2O + O-Phospho-L-homoserine → Phosphate + L-Threonine  (cytosol)
   Genes: thrC [ECOK1_0004]

13. Threonine aldolase (THRA), EC 4.1.2.5, 4.1.2.48
   L-Threonine → Acetaldehyde + Glycine  (cytosol)
   Genes: glyA [ECOK1_2895] or ltaE [ECOK1_0872]

14. Phospho-L-threonine phosphatase (periplasmic) (PTHRpp), EC 3.1.3
   H2O + L-Threonine O-3-phosphate → Phosphate + L-Threonine  (periplasm)
   Genes: aphA [ECOK1_4556]

15. L-allo-Threonine Aldolase (THRA2)
   L-Allo-threonine → Acetaldehyde + Glycine  (cytosol)
   Genes: glyA [ECOK1_2895] or ltaE [ECOK1_0872]

16. Succinyl-diaminopimelate desuccinylase (SDPDS), EC 3.5.1.18
   H2O + N-Succinyl-LL-2,6-diaminoheptanedioate → LL-2,6-Diaminoheptanedioate + Succinate  (cytosol)
   Genes: dapE [ECOK1_2779]

17. Diaminopimelate epimerase (DAPE), EC 5.1.1.7
   LL-2,6-Diaminoheptanedioate ⇌ Meso-2,6-Diaminoheptanedioate  (cytosol)
   Genes: dapF [ECOK1_4258]

18. Diaminopimelate decarboxylase (DAPDC), EC 4.1.1.20
   Meso-2,6-Diaminoheptanedioate + H+ → CO2 + L-Lysine  (cytosol)
   Genes: lysA [ECOK1_3242]

19. Lysine decarboxylase (LYSDC), EC 4.1.1.18
   H+ + L-Lysine → 1,5-Diaminopentane + CO2  (cytosol)
   Genes: ldcL [ECOK1_4643]

Genes: asd, gldA, thrA, metL, lysC, ECOK1_1692, dapB, lysA, dapF, dapA, thrB, ldcL, aphA, glyA, ltaE, thrC, dapD, dapE, argD